Pathway: pectin degradation
Organism: Dickeya dadantii (strain 3937) (Erwinia chrysanthemi (strain 3937))

Class: Glycan metabolism

Member: Pectin degradation protein KdgF, gene kdgF (Dda3937_00019), UniProt Q05527
  Function: May have a role in pathogenicity.
Member: Pectate disaccharide-lyase, gene pelW (Dda3937_03361), UniProt Q05526, EC 4.2.2.9
  [(1->4)-alpha-D-galacturonosyl](n) = 4-(4-deoxy-alpha-D-galact-4-enuronosyl)-D-galacturonate + [(1->4)-alpha-D-galacturonosyl](n-2) [RHEA:57104]
  Cofactors: Cu cation, Mn(2+), Ni(2+)
  Location: Cytoplasm
  Function: Catalyzes the formation of unsaturated digalacturonates from polygalacturonate or short oligogalacturonates.

Sub-pathway: 2-dehydro-3-deoxy-D-gluconate from pectin
Step 1 of 5: Pectinesterase A, gene pemA (Dda3937_03374), UniProt P0C1A9, EC 3.1.1.11
  [(1->4)-alpha-D-galacturonosyl methyl ester](n) + n H2O = [(1->4)-alpha-D-galacturonosyl](n) + n methanol + n H(+) [RHEA:22380] PMID:17717531, PMID:8370537
  Location: Secreted
  Evidence for the pathway: curator inference (PMID:17717531, PMID:8370537)
Step 1 of 5: Pectinesterase B, gene pemB (Dda3937_03435), UniProt Q47474, EC 3.1.1.11
  [(1->4)-alpha-D-galacturonosyl methyl ester](n) + n H2O = [(1->4)-alpha-D-galacturonosyl](n) + n methanol + n H(+) [RHEA:22380] PMID:8830237
  Location: Cell outer membrane; Lipid-anchor
  Function: Probably involved in the degradation of methylated oligogalacturonides present in the periplasm. More active on methylated oligogalacturides than on pectin.
Step 2 of 5: Pectate lyase A, gene pelA (Dda3937_03370), UniProt P0C1A3, EC 4.2.2.2
  Eliminative cleavage of (1->4)-alpha-D-galacturonan to give oligosaccharides with 4-deoxy-alpha-D-galact-4-enuronosyl groups at their non-reducing ends. PMID:1593262
  Cofactors: Ca(2+)
  Location: Secreted
  Function: Involved in maceration and soft-rotting of plant tissue.
Step 2 of 5: Pectate lyase E, gene pelE (Dda3937_03371), UniProt P0C1A5, EC 4.2.2.2
  Eliminative cleavage of (1->4)-alpha-D-galacturonan to give oligosaccharides with 4-deoxy-alpha-D-galact-4-enuronosyl groups at their non-reducing ends.
  Cofactors: Ca(2+)
  Location: Secreted
  Function: Involved in maceration and soft-rotting of plant tissue. Pectate lyases have been implicated as pathogenicity factors which induce maceration or rotting of plant tissue. PelE is sufficient to induce these effects under laboratory conditions.
Step 2 of 5: Pectate lyase L, gene pelL (Dda3937_02794), UniProt P0C1A7, EC 4.2.2.2
  Eliminative cleavage of (1->4)-alpha-D-galacturonan to give oligosaccharides with 4-deoxy-alpha-D-galact-4-enuronosyl groups at their non-reducing ends. PMID:10368144, PMID:8577252
  Cofactors: Ca(2+)
  Location: Secreted
  Function: Presents an endo-cleaving activity on polygalacturonate or partially methylated pectin. Is effective in the maceration of plant tissue, and has an important role in soft-rot disease. Is 280-fold less active against polygalacturonate than the major pectate lyase PelB. When assayed on polygalacturonate, PelL releases oligogalacturonates of different sizes; upon prolonged incubation, PelL degrades the primary products to unsaturated tetramer and pentamer in addition to unsaturated dimer and trimer. When assayed on oligogalacturonates (degrees of polymerization of 2 to 8), it preferentially forms unsaturated tetramer, and displays the highest activity on the octamer.
Step 3 of 5: Oligogalacturonate lyase, gene ogl (Dda3937_03686), UniProt P21258, EC 4.2.2.6
  4-(4-deoxy-alpha-D-galact-4-enuronosyl)-D-galacturonate = 2 5-dehydro-4-deoxy-D-glucuronate [RHEA:20269]
  Location: Periplasm
Step 4 of 5: 4-deoxy-L-threo-5-hexosulose-uronate ketol-isomerase, gene kduI (Dda3937_03727), UniProt Q05529, EC 5.3.1.17
  5-dehydro-4-deoxy-D-glucuronate = 3-deoxy-D-glycero-2,5-hexodiulosonate [RHEA:23896]
  Cofactors: Zn(2+)
  Function: Catalyzes the isomerization of 5-dehydro-4-deoxy-D-glucuronate to 3-deoxy-D-glycero-2,5-hexodiulosonate.
Step 5 of 5: 2-dehydro-3-deoxy-D-gluconate 5-dehydrogenase, gene kduD (Dda3937_04595), UniProt Q05528, EC 1.1.1.127
  2-dehydro-3-deoxy-D-gluconate + NAD(+) = 3-deoxy-D-glycero-2,5-hexodiulosonate + NADH + H(+) [RHEA:24232] PMID:1766386
